Glycolysis in Jannaschia sp. (strain CCS1)

Class: Carbohydrate degradation

Sub-pathway: D-glyceraldehyde 3-phosphate and glycerone phosphate from D-glucose
Step 2 of 4: Glucose-6-phosphate isomerase, gene pgi (Jann_1971), UniProt Q28QX4, EC 5.3.1.9
  alpha-D-glucose 6-phosphate = beta-D-fructose 6-phosphate [RHEA:11816]
  Location: Cytoplasm
  Evidence for the pathway: by sequence model

Sub-pathway: D-glyceraldehyde 3-phosphate from glycerone phosphate
Step 1 of 1: Triosephosphate isomerase, gene tpiA (Jann_1733), UniProt Q28RL2, EC 5.3.1.1
  D-glyceraldehyde 3-phosphate = dihydroxyacetone phosphate [RHEA:18585]
  Location: Cytoplasm
  Function: Involved in the gluconeogenesis. Catalyzes stereospecifically the conversion of dihydroxyacetone phosphate (DHAP) to D-glyceraldehyde-3-phosphate (G3P).
  Evidence for the pathway: by sequence model

Sub-pathway: pyruvate from D-glyceraldehyde 3-phosphate
Step 2 of 5: Phosphoglycerate kinase, gene pgk (Jann_1694), UniProt Q28RQ1, EC 2.7.2.3
  (2R)-3-phosphoglycerate + ATP = (2R)-3-phospho-glyceroyl phosphate + ADP [RHEA:14801]
  Location: Cytoplasm
  Evidence for the pathway: by sequence model
Step 4 of 5: Enolase, gene eno (Jann_1797), UniProt Q28RE8, EC 4.2.1.11
  (2R)-2-phosphoglycerate = phosphoenolpyruvate + H2O [RHEA:10164]
  Cofactors: Mg(2+)
  Location: Cytoplasm. Secreted. Cell surface
  Evidence for the pathway: by sequence model
